# DHX30
Type: protein
Organism: Homo sapiens
Identifier: Q7L2E3
Protein name: ATP-dependent RNA helicase DHX30

Targets:
- DHX30 up-regulates Stress_granules (phenotype) (indirect). PMID 25683715
- DHX30 represses the expression of FASTKD2 by transcriptional regulation (indirect). PMID 25683715